Caption: Schematic presentation of the biosynthetic pathway of rosemary diterpenes.
Paper: The Therapeutic Potential of Rosemary (Rosmarinus officinalis) Diterpenes for Alzheimer's Disease. Solomon Habtemariam. Evid Based Complement Alternat Med. 2016;2016:2680409. PMC4749867, F1
Pathway figure: Schematic presentation of the biosynthetic pathway of rosemary diterpenes
